EIF3L (Homo sapiens): relations recorded in Comparative Toxicogenomics Database
Pathway Commons computed the links between genes from records about chemicals. Many just mean that two genes share a chemical or a treatment in the cited papers.

EIF3L has its expression controlled by FGF2 [PMID 37664457]; INS [PMID 28628672].
EIF3L has its state changed by AQP7 [PMID 11972053, 32406909]; AQP9 [PMID 11972053, 19341753, 32406909]; AS3MT [PMID 28537708, 32406909]; CTSL [PMID 23968587, 32406909]; GSTO1 [PMID 16930657, 32406909]; PNP [PMID 12928150, 19248796, 32406909]; SLCO1B1 [PMID 16479312, 32406909].
EIF3L is affected by 3-isobutyl-1-methyl-7H-xanthine [PMID 28628672]; Bisphenol B [PMID 34186270]; Cuprizon [PMID 34122009]; all-trans-retinoic acid [PMID 33167477]; arsenite(3-) [PMID 32406909]; benzatropine [PMID 34122009]; benzene-1,2,4-triol [PMID 17572062]; bisphenol A [PMID 32145629, 34186270, 37567409]; bisphenol F [PMID 28628672]; caffeine [PMID 35688186]; chloropicrin [PMID 26352163]; copper(II) oxide [PMID 25470785]; crocidolite asbestos [PMID 29523930]; dexamethasone [PMID 28628672]; dicrotophos [PMID 28302478]; hydralazine [PMID 17183730]; indometacin [PMID 28628672]; ivermectin [PMID 32959892]; lead(0) [PMID 28903495]; ribonucleotide; sodium arsenite [PMID 30528433]; valproic acid [PMID 17183730, 29154799].
EIF3L is in a complex with G3BP1.